Possible Homo sapiens genes, matched automatically to the figure's text: ALOX5AP, ALOX5, CYSLTR1, GPR17

Caption: Hypothetical model for microglia as source of LTs in the brain. Key elements of the LTs synthesis pathway are FLAP and 5-Lox, which are co-expressed in some microglia cells (green). Additionally, 5-Lox staining was observed in neurons (blue). It is known that 5-Lox and FLAP protein need to form an intracellular complex to start the synthesis pathway resulting in the production of LTs (left panel). With the herein shown microglia ablation experiment (+PLX5622), we could confirm microglia cells as potential source for LTs. In microglia ablated brains (right panel) FLAP and 5-Lox expression as well as CysLTR1 was highly decreased. Additionally, our data supports the idea of a putative microglia neuron interaction, as 5-Lox immunoreactivity was reduced in neurons of microglia ablated WT brains. LTs thereby possibly affect microglia in an autocrine manner via the CysLTR1, and neurons via GPR17. We hypothesize a putative feedback loop between neurons and microglia involving LTs signaling in the context of neuroinflammation. Image was created with BioRender.com
Paper: Microglia depletion diminishes key elements of the leukotriene pathway in the brain of Alzheimer’s Disease mice. J. Michael, et al. Acta Neuropathol Commun. 2020;8:129. PMC7414992, F11
Pathway figure: Hypothetical model for microglia as source of LTs in the brain
